Relations of Homo sapiens OR52A1 in Comparative Toxicogenomics Database, through Pathway Commons
This database curates links between chemicals and genes. Its gene-to-gene pairs are inferred by rule, often only because both genes are linked to the same chemical, so the cited papers may not show a direct effect.

OR52A1 is affected by CGP 52608 [PMID 28238834]; all-trans-retinoic acid [PMID 23724009]; benzo[a]pyrene [PMID 27901495]; bisphenol F [PMID 31601247]; crocidolite asbestos [PMID 17331233]; fulvestrant [PMID 31601247]; valproic acid [PMID 25979313, 29154799].
OR52A1 is in a complex with RORA.